ATXN7L3: innate immunity interactions
Curated in InnateDB. Organism: Homo sapiens.

- APP interacts with ATXN7L3 (physical association). protein array, PMID 21832049